A biochemical reaction

Equation
3''-O-Acetyl-ADP-D-ribose + H2O <=> ADP-ribose + Acetate

Compounds
- H2O (C00001, H2O)
- Acetate (C00033, C2H4O2)
- ADP-ribose (C00301, C15H23N5O14P2)
- 3''-O-Acetyl-ADP-D-ribose (C22131, C17H25N5O15P2)

Substrate-product pairs
- ADP-ribose / 3''-O-Acetyl-ADP-D-ribose (RC00055)
- Acetate / 3''-O-Acetyl-ADP-D-ribose (RC00523)

The reaction described above: O-acetyl-ADP-D-ribose carboxylesterase
KEGG reaction R12390

Enzymes
- O-acetyl-ADP-ribose deacetylase (EC 3.1.1.106)

Orthologs
- O-acetyl-ADP-ribose deacetylase (MACROD, ymdB, K23518): human MACROD2, MACROD1; Arabidopsis AT2G40600; E. coli ymdB
